# AURKA (aurora kinase A)

Organism: Homo sapiens
Source: iPTMnet

Substrates (phosphorylation sites) (47):
- BRCA1 (BRCA1 DNA repair associated): S308 (HPRD); S308 (neXtProt); S308 (SIGNOR); PMID 14990569
- CRMP1 (collapsin response mediator protein 1): T101 (UniProt); T102 (UniProt); PMID 19799413
- NFKBIA (NFKB inhibitor alpha): S32 (neXtProt); S36 (neXtProt); PMID 17308110
- PIN1 (peptidylprolyl cis/trans isomerase, NIMA-interacting 1): S16 (SIGNOR); PMID 23970419
- TACC3 (transforming acidic coiled-coil containing protein 3): S558 (neXtProt); S558 (RLIMS-P); S558 (SIGNOR); S558 (UniProt); PMID 17545617, 26134678
- KRT18 (keratin 18): S53 (UniProt); PMID 15368451
- PKD2 (polycystin 2, transient receptor potential cation channel): S829 (neXtProt); PMID 21670214
- NUMA1 (nuclear mitotic apparatus protein 1): S1969 (RLIMS-P); S1991 (RLIMS-P); S2047 (RLIMS-P); PMID 26832443
- HNRNPK (heterogeneous nuclear ribonucleoprotein K): S379 (RLIMS-P); PMID 21821029
- H3C1 (H3 clustered histone 1): S11 (SIGNOR); PMID 12588998
- ARHGEF2 (Rho/Rac guanine nucleotide exchange factor 2): S886 (neXtProt); S886 (UniProt); PMID 17488622, 14970201
- RALA (RAS like proto-oncogene A): S194 (neXtProt); S194 (UniProt); PMID 15637052, 21822277
- LATS2 (large tumor suppressor kinase 2): S380 (neXtProt); S83 (neXtProt); S380 (SIGNOR); S83 (SIGNOR); S83 (UniProt); PMID 15147269, 21822051
- CENPA (centromere protein A): S7 (neXtProt); S7 (UniProt); PMID 14667408, 11756469
- NEDD9 (neural precursor cell expressed, developmentally down-regulated 9): S296 (neXtProt); S296 (SIGNOR); PMID 16184168
- PARD3 (par-3 family cell polarity regulator): S962 (neXtProt); S962 (SIGNOR); S962 (UniProt); PMID 19812038
- CDC25B (cell division cycle 25B): S353 (HPRD); S339 (HPRD); S312 (HPRD); S353 (neXtProt); S353 (SIGNOR); S353 (UniProt); PMID 15128871, 16082213
- AURKA (aurora kinase A): T288 (RLIMS-P); T288 (SIGNOR); PMID 21600017, 24930769, 26369427, 27624869, 24867643
- WWC1 (WW and C2 domain containing 1): S539 (SIGNOR); PMID 21878642
- NPM1 (nucleophosmin 1): S125 (RLIMS-P); PMID 24857377
- LIMK1 (LIM domain kinase 1): S307 (neXtProt); T508 (neXtProt); PMID 22214762
- GSK3B (glycogen synthase kinase 3 beta): S9 (neXtProt); PMID 19060929
- TPX2 (TPX2 microtubule nucleation factor): S121 (SIGNOR); S125 (SIGNOR); PMID 26240182
- CPAP (centrosome assembly and centriole elongation protein): S467 (RLIMS-P); PMID 26997271
- SOX8 (SRY-box transcription factor 8): S327 (SIGNOR); PMID 32550913
- FADD (Fas associated via death domain): S203 (SIGNOR); PMID 21978935
- SECISBP2L (SECIS binding protein 2 like): T573 (SIGNOR); PMID 31314582
- SPIN1 (spindlin 1): S109 (SIGNOR); S124 (SIGNOR); S109 (UniProt); S124 (UniProt); PMID 22258766, 18669648
- PHLDA1 (pleckstrin homology like domain family A member 1): S95 (SIGNOR); PMID 21807936
- DLGAP5 (DLG associated protein 5): S627 (neXtProt); S725 (neXtProt); S757 (neXtProt); S830 (neXtProt); S627 (SIGNOR); S725 (SIGNOR); S757 (SIGNOR); S830 (SIGNOR); S627 (UniProt); S725 (UniProt); S757 (UniProt); S830 (UniProt); PMID 15987997
- ARPC1B (actin related protein 2/3 complex subunit 1B): T21 (neXtProt); PMID 20603326
- KCTD12 (potassium channel tetramerization domain containing 12): S243 (SIGNOR); PMID 28869606
- RASSF1 (Ras association domain family member 1): S207 (SIGNOR); T206 (SIGNOR); PMID 17563743
- AURKAIP1 (aurora kinase A interacting protein 1): S70 (RLIMS-P); S70 (SIGNOR); PMID 17957726
- PLK1 (polo like kinase 1): T210 (neXtProt); T210 (RLIMS-P); T210 (SIGNOR); T210 (UniProt); PMID 12207013, 18615013, 20869364, 24338364
- LIMK2 (LIM domain kinase 2): S283 (neXtProt); T494 (neXtProt); T505 (neXtProt); PMID 22492986
- CENPE (centromere protein E): T422 (neXtProt); PMID 20691903
- TP53 (tumor protein p53): S106 (neXtProt); S315 (neXtProt); S106 (SIGNOR); S215 (SIGNOR); S315 (SIGNOR); S315 (UniProt); PMID 23201157, 14702041, 15469940, 24173284, 10884347
- CETN2 (centrin 2): S122 (neXtProt); S170 (neXtProt); S170 (SIGNOR); PMID 21731694
- NDEL1 (nudE neurodevelopment protein 1 like 1): S251 (neXtProt); S251 (RLIMS-P); PMID 19668197, 17060449
- MAP9 (microtubule associated protein 9): S625 (SIGNOR); PMID 17925329
- TIFA (TRAF interacting protein with forkhead associated domain): T9 (SIGNOR); PMID 28069801
- NEDD1 (NEDD1 gamma-tubulin ring complex targeting factor): S405 (SIGNOR); PMID 31028180
- AURKB (aurora kinase B): T232 (RLIMS-P); PMID 26369427
- FAF1 (Fas associated factor 1): S289 (SIGNOR); S291 (SIGNOR); PMID 18790738
- MBD3 (methyl-CpG binding domain protein 3): S24 (SIGNOR); S85 (SIGNOR); PMID 12354758
- MAPRE3 (microtubule associated protein RP/EB family member 3): S176 (SIGNOR); PMID 19696028
